Organism: Citrobacter koseri ATCC BAA-895
Source: RegPrecise 3
Regulator type: Transcription factor
Regulation mode: repressor
Size: 2 genes in 1 operons
Method: comparative genomics reconstruction; positions are relative to the first gene's start codon

Regulated operons:
Operon treB-treC
  Site: TTTCGGGAACGTTCCCATTT at -137 (score 7.1)
  treB (CKO_03571): PTS system, trehalose-specific IIB component (EC 2.7.1.69) / PTS system, trehalose-specific IIC component (EC 2.7.1.69)
  treC (CKO_03572): Trehalose-6-phosphate hydrolase (EC 3.2.1.93)

Regulon: TreR regulon
Biological process: Trehalose utilization
Effector: Trehalose-6-phosphate
Regulator family: LacI
Regulator locus tag: CKO_03569
Regulog: TreR - Enterobacteriales
